One lipid class (a kind of Ganglioside GD1a), from SwissLipids.
SMILES: [C@@]1(O[C@H]2[C@H]([C@H](O[C@H]([C@@H]2O)O[C@@H]3[C@H](O[C@@H](OC[C@@H]([C@@H](/C=C/CCCCCCCCCCCCCCC)O)NC(=O)*)[C@@H]([C@H]3O)O)CO)CO)O[C@H]4[C@@H]([C@H]([C@@H](O)[C@H](O4)CO)O[C@@H]5O[C@@H]([C@@H]([C@@H]([C@H]5O)O[C@]6(O[C@]([C@@H]([C@H](C6)O)NC(C)=O)([C@@H]([C@@H](CO)O)O)[H])C([O-])=O)O)CO)NC(C)=O)(O[C@]([C@H](NC(=O)C)[C@H](C1)O)([C@@H]([C@H](O)CO)O)[H])C([O-])=O

Together, these records describe Ganglioside GD1a(d20:1(4E)).